Curated chemical-gene interactions, Comparative Toxicogenomics Database
Organism: Cyprinus carpio

The compound results in increased expression of mRNA:
- ITLN2, SLN35-A (PMID 16835292)

Compound: Methyltestosterone (MeSH D008777)
